Organism: Mus musculus

Receptors in cell-cell communication lists:
- Sema5a (Semaphorin-5A): listed by Baccin 2020; membrane ligand; curators' verdict: correct; PMID 15218527

Ligand: Met+Plxnb3